# Other well-defined immunodeficiency syndromes
KEGG disease H00107
Category: Primary immunodeficiency

Wiskott-Aldrich syndrome (WAS) is an X-linked recessive disease and characterized by immune dysregulation and microthrombocytopenia. Several nonsense and missense mutations as well as deletions and insertions of the WAS gene have been identified in WAS patients. DiGeorge/velocardiofacial syndrome (DGS) is a congenital immune disorder characterized by lack of embryonic development or underdevelopment of the thymus and surrounding organs. The DGS is a member of a group of disorders that have in common a chromosome deletion involving 22q11.2 (the DiGeorge syndrome chromosome region, or DGCR). Hyper-IgE syndrome (HIES) is characterized by atopic dermatitis associated with extremely high serum IgE levels and susceptibility to infections with extracellular bacteria. Dominant-negative mutations in the signal transducer and activator of transcription 3 (STAT3) gene result in the classical multisystem form of HIES, whereas a null mutation in the tyrosine kinase 2 (TYK2) gene causes an autosomal recessive HIES associated with viral and mycobacterial infections. X-linked lymphoproliferative syndrome (XLP) is a rare primary immunodeficiency, with manifestations ranging from fatal infectious mononucleosis to B cell lymphomas and hypogammaglobulinemia. Mutations in the X-linked inhibitor of apoptosis (XIAP) as well as in a distinct gene, SLAM-associated protein (SAP/DSP1/SH2D1A) have been identified in patients with XLP. Recently, it has been shown that a homozygous mutation in the SH2 domain of the IL-2-inducible T-cell kinase (ITK) gene is associated with fatal Epstein Barr virus associated lymphoproliferation, with a clinical picture similar to that seen in XLP. Immune dysregulation, polyendocrinopathy, enteropathy and X-linked (IPEX) syndrome and autoimmune polyendocrinopathy, candidiasis, ectodermal dysplasia (APECED) are examples of dysregulated immunity resulting in a disturbed tolerance and multiple autoimmune phenomena. IPEX is caused by mutations in the FOXP3 gene, and APECED results from mutations in the autoimmune regulator (AIRE) gene. Cartilage hair hypoplasia (CHH) is due to either the homozygous or compound heterozygous mutations in the nuclear encoded, non-coding RNA gene RMRP.

Genes
  WAS (WASP actin nucleation promoting factor)
  TBX1 (T-box transcription factor 1)
  STAT3 (signal transducer and activator of transcription 3)
  TYK2 (tyrosine kinase 2)
  SH2D1A (SH2 domain containing 1A)
  XIAP (X-linked inhibitor of apoptosis)
  ITK (IL2 inducible T cell kinase)
  AIRE (autoimmune regulator)
  FOXP3 (forkhead box P3)
  RMRP (RNA component of mitochondrial RNA processing endoribonuclease)

Pathways
  Chemokine signaling pathway (hsa04062)
  Th17 cell differentiation (hsa04659)
  Necroptosis (hsa04217)

Parent group
  Primary immunodeficiency disease

Subgroups
  Wiskott-Aldrich syndrome
  DiGeorge syndrome
  Hyper-IgE syndrome
  Lymphoproliferative syndrome, EBV-associated, autosomal, 1
  Immunodeficiency, Polyendocrinopathy, Enteropathy, X-linked Syndrome (IPEX)
  Cartilage-Hair Hypoplasia
  Autoimmune polyendocrinopathy-candidiasis-ectodermal dystrophy (APECED)

Classification
  Human diseases in ICD-11 classification > 04 Diseases of the immune system > Primary immunodeficiencies > 4A0Y  Other specified primary immunodeficiencies

Cross-references
  ICD-11: 4A0Y
  MeSH: D007153

References
  Kumar A et al. Current perspectives on primary immunodeficiency diseases. Clin Dev Immunol 13:223-59 (2006) doi:10.1080/17402520600800705
  Ten RM. Primary immunodeficiencies. Mayo Clin Proc 73:865-72 (1998) PMID:9737224
  Lim MS and Elenitoba-Johnson KS. The molecular pathology of primary immunodeficiencies. J Mol Diagn 6:59-83 (2004) doi:10.1016/S1525-1578(10)60493-X
  Huck K et al. Girls homozygous for an IL-2-inducible T cell kinase mutation that leads to protein deficiency develop fatal EBV-associated lymphoproliferation. J Clin Invest 119:1350-8 (2009) doi:10.1172/JCI37901
  Stepensky P et al. IL-2-inducible T-cell kinase deficiency: clinical presentation and therapeutic approach. Haematologica 96:472-6 (2011) doi:10.3324/haematol.2010.033910
  Moraes-Vasconcelos D et al. Primary immune deficiency disorders presenting as autoimmune diseases: IPEX and APECED. J Clin Immunol 28 Suppl 1:S11-9 (2008) doi:10.1007/s10875-008-9176-5
  Minegishi Y. Hyper-IgE syndrome. Curr Opin Immunol 21:487-92 (2009) doi:10.1016/j.coi.2009.07.013
  Hermanns P et al. RMRP mutations in cartilage-hair hypoplasia. Am J Med Genet A 140:2121-30 (2006) doi:10.1002/ajmg.a.31331
  Rumble JM et al. Phenotypic differences between mice deficient in XIAP and SAP, two factors targeted in X-linked lymphoproliferative syndrome (XLP). Cell Immunol 259:82-9 (2009) doi:10.1016/j.cellimm.2009.05.017
  Morra M et al. Genetic diagnosis of primary immune deficiencies. Immunol Allergy Clin North Am 28:387-412, x (2008) doi:10.1016/j.iac.2008.01.004
  Geha RS et al. Primary immunodeficiency diseases: an update from the International Union of Immunological Societies Primary Immunodeficiency Diseases Classification Committee. J Allergy Clin Immunol 120:776-94 (2007) doi:10.1016/j.jaci.2007.08.053
